Text mining of the figure suggests these Homo sapiens genes: VEGFB, PIGF, VEGFC, NRP1, NRP2

Caption: Mechanism of VEGF signaling pathway in stimulating sngiogenesis (By Figdraw2.0)
Paper: Progress on the HIF-1α/VEGF/VEGFR2 signal pathway in hepatic alveolar echinococcosis. Meng-Zhao Xu, et al. Front Oncol. 2025;15(NA). PMC12011584, F1
Pathway figure: VEGF signaling pathway in stimulating sngiogenesis (By Figdraw2
